Caption: Proposed biosynthetic pathway to cetoniacytone A. Dashed-box indicates putative pathways that may involve the oxidoreductases CetF1, CetF2, CetG, and CetI, as well as the hypothetical proteins related to the cupin superfamily, CetC, CetJ1, CetK1 and CetK2.
Paper: Biosynthetic Gene Cluster of Cetoniacytone A, an Unusual Aminocyclitol from the Endosymbiotic Bacterium Actinomyces sp. Lu 9419. Xiumei Wu, et al. Chembiochem. ;10(2):304-314. PMC3136446, S2
Pathway figure: Proposed biosynthetic pathway to cetoniacytone A
